# Mob2p/Cbk1p complex
Organism: Saccharomyces cerevisiae S288C
Source: CYC2008 curated catalogue

Subunits:
- CBK1
- MOB2

Method: Affinity Capture-Western
References: PMID 12196508